PKA-mediated phosphorylation of CREB

Organism: Homo sapiens
Source: Reactome R-HSA-111931

Parent pathway: Calmodulin induced events
Contains the pathways:
- PKA activation

Cyclic adenosine 3',5'-monophosphate (cAMP) induces gene transcription through activation of cAMP-dependent protein kinase (PKA), and subsequent phosphorylation of the transcription factor cAMP response element-binding protein, CREB, at serine-133.
PMID: 15337521, 16125054

Steps in order:

1. PKA catalytic subunit translocates to the nucleus
When cAMP level rises, the PKA catalytic subunit (C subunit) released from the holoenzyme enters the nucleus by passive diffusion whereas termination of signaling to the nucleus involves an active mechanism. In the nucleus, the C subunit binds to the heat-stable protein kinase inhibitor (PKI), and this binding not only inactivates the C subunit but also by conformational change unveils a nuclear export signal in PKI which leads to export of the C-PKI complex from the nucleus.
PRKACA,PRKACB,PRKACG [cytosol] => PKA catalytic subunits [nucleoplasm]
Where:
  PRKACA,PRKACB,PRKACG = any of PRKACA, PRKACB, PRKACG
  PKA catalytic subunits = any of PRKACA, PRKACB, PRKACG
Follows, from another pathway: cAMP induces dissociation of inactive PKA tetramers (in CREB1 phosphorylation through the activation of Adenylate Cyclase)
Next: step 2
Leads on, in another pathway, to: Phosphorylation of ChREBP at Thr(653) by PKA (in PKA-mediated phosphorylation of key metabolic factors)

2. PKA phosphorylates CREB1
Protein kinase A (PKA) has two regulatory subunits and two catalytic subunits which are held together to form the holoenzyme and is activated upon binding of cAMP to the regulatory subunits. Once cAMP binds the regulatory subunits, the catalytic subunits are released to carry out phosphorylation of CREB1 at serine residue S133. Only the PKA catalytic subunit alpha, PRKACA, was directly demonstrated to phosphorylate CREB1 at S133, using recombinant mouse and rat proteins, respectively (Gonzalez and Montminy 1989). PKA catalytic subunits beta and gamma (PRKACB and PRKACG) are candidate CREB1 kinases based on indirect evidence and sequence similarity (Nagakura et al. 2002, Liang et al. 2007, James et al. 2009). PRKX is the catalytic subunit of the cAMP dependent protein kinase X, which shares the regulatory subunits and functional properties with the PKA. PRKX is highly expressed in the mouse fetal brain (Li et al. 2005) and is implicated in CREB1 phosphorylation through indirect evidence (Di Pasquale and Stacey 1998, Li et al. 2002).
ATP + CREB1 => ADP + p-S133-CREB1
Compartment: nucleoplasm
Enzyme or catalyst: PRKACA,(PRKACB,PRKACG,PRKX), protein serine/threonine kinase activity (EC 2.7.11.-)
Where:
  p-S133-CREB1: with O-phospho-L-serine at 133
  PRKACA,(PRKACB,PRKACG,PRKX) = any of PRKACA, PRKACB, PRKACG, PRKX
PMID: 15879576, 17908236, 12150772, 19244110, 2573431, 12082174, 9733829
Follows, from another pathway: Calmodulin-activated adenylate cyclases ADCY1 and ADCY8 generate cAMP (in CREB1 phosphorylation through the activation of Adenylate Cyclase)
Next: step 3
Leads on, in another pathway, to: CREB1 binds IL-10 promoter (in FCGR3A-mediated IL10 synthesis); CREB binds IL6 promoter (in ADORA2B mediated anti-inflammatory cytokines production)

3. Dimerization of p-S133-CREB1
Based on studies in rat cells, activation of CREB1 by phosphorylation at serine residue S133 induces formation of CREB1 homodimers which are able to bind DNA (Yamamoto et al. 1988). The DNA binding and dimerization domains reside in the C-terminal region of CREB1 (Yun et al. 1990).
2 p-S133-CREB1 => phospho-CREB dimer
Compartment: nucleoplasm
Where:
  phospho-CREB dimer = complex of 2 p-S133-CREB1
PMID: 2900470, 2146495
Follows, from another pathway: CaMK4 phosphorylates CREB1 (in Transcriptional activation of mitochondrial biogenesis); Phosphorylation of CREB1 by ribosomal protein S6 kinases (RSKs) (in CREB1 phosphorylation through NMDA receptor-mediated activation of RAS signaling); MSK1 activates CREB (in NCAM signaling for neurite out-growth); SGK phosphorylates CREB1 (in NGF-stimulated transcription); AKT phosphorylates CREB1 (in Estrogen-dependent nuclear events downstream of ESR-membrane signaling)
Leads on, in another pathway, to: p-S133-CREB1 binds MIR132 gene promoter (in Regulation of MECP2 expression and activity); p-S133 CREB1 dimer binds the CCND1 promoter (in Estrogen-dependent nuclear events downstream of ESR-membrane signaling); Phospho-CREB1 binds the promoter of the CEBPB gene (in Transcriptional regulation of granulopoiesis)

Participating genes (sub-pathways included) (20): ADCY1, ADCY2, ADCY3, ADCY4, ADCY5, ADCY6, ADCY7, ADCY8, ADCY9, CALM1, CREB1, NBEA, PRKACA, PRKACB, PRKACG, PRKAR1A, PRKAR1B, PRKAR2A, PRKAR2B, PRKX